A compound

Properties
* Formula: C18H30O3
* Exact mass: 294.2195
* Mol weight: 294.429

Classification
* Lipids > FA  Fatty acyls > FA01 Fatty Acids and Conjugates > FA0107 Epoxy fatty acids
* Lipids > FA  Fatty acyls > FA02 Octadecanoids > FA0200 Other Octadecanoids

This compound is (9Z)-(13S)-12,13-Epoxyoctadeca-9,11-dienoic acid.
KEGG compound C04594
Also called: (9Z)-(13S)-12,13-Epoxyoctadeca-9,11-dienoate; 13(S)-EOD

Cross-references
* PubChem: 7192
* ChEBI: 15654
* LIPIDMAPS: LMFA02000281
* 3DMET: B00736
* NIKKAJI: J2.752.160F
